MNXR178031: S-adenosyl-L-methionine:tRNA (adenine-6-N-)-methyltransferase

Reaction: S-adenosyl-L-homocysteine + tRNAs-Containing-N6-Methyladenine = S-adenosyl-L-methionine + tRNA-Holder
Not balanced or not checked.
EC numbers: 2.1.1.55 (tRNA (adenine-N(6)-)-methyltransferase)

The same reaction in each source database:
- ModelSEED rxn27387 (S-adenosyl-L-methionine:tRNA (adenine-6-N-)-methyltransferase; S-adenosyl-L-methionine:tRNA (adenine-N6-)-methyltransferase; TRNA-ADENINE-N6--METHYLTRANSFERASE-RXN.c; tRNA (adenine-N6-)-methyltransferase): S-Adenosyl-L-methionine + tRNA-Holder = S-Adenosyl-homocysteine + tRNAs-Containing-N6-Methyladenine
